EC 3.2.1.40: alpha-L-rhamnosidase (BRENDA) (part 5 of 5)
Reaction: 4',5,7-trihydroxyflavanone 7-rhamnoglucoside + H2O = 4',5,7-trihydroxyflavanone 7-glucoside + alpha-L-rhamnose

Protein in Athelia rolfsii: studied in [Kaji 1973]
Natural substrates and products in Athelia rolfsii: alpha-L-rhamnoside + H2O -> alpha-L-rhamnose + ? (alpha-L-rhamnose in glycolipids or glycosides) [Kaji 1973]
Substrates and products in Athelia rolfsii: p-nitrophenyl alpha-L-rhamnoside + H2O -> p-nitrophenol + alpha-L-rhamnose [Kaji 1973]
Localisation in Athelia rolfsii: extracellular [Kaji 1973]
Source tissue in Athelia rolfsii: culture filtrate [Kaji 1973]
pH optimum in Athelia rolfsii: 2 [Kaji 1973]
pH range in Athelia rolfsii: 2-5 [Kaji 1973]
pH stability in Athelia rolfsii: 2-7 (stable between, 21% loss of activity after 24 h at pH 2.0) [Kaji 1973]

Protein in Bacteroides thetaiotaomicron VPI-5482: BT_1001 (Q8A916) [Li 2018a]; BT_1013 (Q8A904) [Wu 2018]
Substrates and products in Bacteroides thetaiotaomicron VPI-5482: 4-nitrophenyl alpha-L-rhamnopyranoside + H2O -> 4-nitrophenol + alpha-L-rhamnopyranose [Li 2018a]; 4-nitrophenyl alpha-L-rhamnopyranoside + H2O -> 4-nitrophenol + alpha-L-rhamnopyranose (no activity with 4-nitrophenyl beta-D-glucopyranoside, 4-nitrophenyl beta-D-xyloside, 4-nitrophenyl beta-D-arabinofuranoside, 4-nitrophenyl beta-D-arabinopyranoside, 4-nitrophenyl beta-D-galactopyranoside) [Wu 2018]; epimedin C + H2O -> icariin + alpha-L-rhamnopyranose [Wu 2018]; hesperidin + H2O -> hesperetin 7-O-beta-D-glucoside + alpha-L-rhamnose [Wu 2018]; no the enzyme exhibits high selectivity to cleave the alpha-1,2 and alpha-1,6 glycosidic bond between rhamnoside and rhamnoside, rhamnoside and glycoside [Wu 2018]; rutin + H2O -> isoquercitrin + alpha-L-rhamnose [Wu 2018]

Protein in Lactiplantibacillus plantarum NCC245: rhaB2 (C4PG45), rhaB1 (C4PG47) (rhaB2 (C4PG45): isoform RhaB2; rhaB1 (C4PG47): isoform RhaB1) [Avila 2009]
Substrates and products in Lactiplantibacillus plantarum NCC245: 4-nitrophenyl alpha-L-rhamnopyranoside + H2O -> 4-nitrophenol + alpha-L-rhamnopyranose [Avila 2009]; 4-nitrophenyl alpha-L-rhamnoside + H2O -> alpha-L-rhamnose + 4-nitrophenol [Avila 2009]; hesperidin + H2O -> hesperetin 7-O-glucoside + alpha-L-rhamnose (isoform RhaB2 exhibits highest activity against hesperidin) [Avila 2009]; hesperidin + H2O -> hesperetin 7-O-glucoside + alpha-L-rhamnose (11.2% relative activity compared to rutin) [Avila 2009]; no activity is detected towards the alpha-1,2 linkage in naringin [Avila 2009]; no activity towards quercitin, gellan gum, vitexin 2-O-rhamnoside, and alpha-chaconine [Avila 2009]

Protein in Sphingomonas paucimobilis FP2001: FP2001 [Miake 2000]
Natural substrates and products in Sphingomonas paucimobilis FP2001: alpha-L-rhamnoside + H2O -> alpha-L-rhamnose + ? (alpha-L-rhamnose in glycolipids or glycosides) [Miake 2000]
Substrates and products in Sphingomonas paucimobilis FP2001: 4',5,7-trihydroxyflavanone 7-rhamnoglucoside + H2O -> 4',5,7-trihydroxyflavanone 7-glucoside + alpha-L-rhamnose [Miake 2000]; hesperidin + H2O -> hesperetin 7-glucoside + alpha-L-rhamnose [Miake 2000]; naringin + H2O -> beta-D-glucopyranosyl-2,3-dihydro-4',5,7-trihydroxyflavone + alpha-L-rhamnose [Miake 2000]; p-nitrophenyl alpha-L-rhamnoside + H2O -> p-nitrophenol + alpha-L-rhamnose [Miake 2000]

Protein in Ralstonia pickettii: isolate 009RG [Orrillo 2007]
Substrates and products in Ralstonia pickettii: p-nitrophenol-alpha-L-rhamnopyranoside + H2O -> p-nitrophenol + alpha-L-rhamnopyranose (assay reaction system to determine enzyme activity in psychrophile bacteria) [Orrillo 2007]
Specific activity in Ralstonia pickettii: activity analyzed at 4°C and 7°C, 100% activity arbitrarily established as the activity shown at 35°C, corresponds to 151 U/ml in Ralstonia pickettii, activity about 5% at 4°C and about 15% at 7°C determined [Orrillo 2007]
Localisation in Ralstonia pickettii: intracellular [Orrillo 2007]
Source tissue in Ralstonia pickettii: culture fluid [Orrillo 2007]
Names used in Ralstonia pickettii: alpha-L-rhamnosidase [Orrillo 2007]

Protein in Alternaria alternata SK37.001: studied in [Zhang 2018]
Substrates and products in Alternaria alternata SK37.001: 4-nitrophenyl alpha-L-rhamnopyranoside + H2O -> 4-nitrophenol + alpha-L-rhamnopyranose [Zhang 2018]; the enzyme can not hydrolyze ginsenoside Rg2 or saikosaponin C [Zhang 2018]; naringin + H2O -> beta-D-glucopyranosyl-2,3-dihydro-4',5,7-trihydroxyflavone + alpha-L-rhamnose [Zhang 2018]; neohesperidin + H2O -> 5-hydroxy-2-(3-hydroxy-4-methoxyphenyl)-4-oxo-3,4-dihydro-2H-chromen-7-yl beta-D-glucopyranoside + alpha-L-rhamnose [Zhang 2018]; rutin + H2O -> isoquercitrin + alpha-L-rhamnose [Zhang 2018]

Protein in Aspergillus oryzae NL-1: studied in [Ge 2017b]
Substrates and products in Aspergillus oryzae NL-1: 4-nitrophenyl alpha-L-rhamnopyranoside + H2O -> 4-nitrophenol + alpha-L-rhamnopyranose [Ge 2017b]; hesperidin + H2O -> hesperetin 7-O-beta-D-glucoside + alpha-L-rhamnose (240.6% of the activity with rutin) [Ge 2017b]; no activity with myricetrin [Ge 2017b]; naringin + H2O -> beta-D-glucopyranosyl-2,3-dihydro-4',5,7-trihydroxyflavone + alpha-L-rhamnose (21% of the activity with rutin) [Ge 2017b]; rutin + H2O -> isoquercitrin + alpha-L-rhamnose [Ge 2017b]

Protein in Penicillium tardum 3024: studied in [Borzova 2022]
Natural substrates and products in Penicillium tardum 3024: hesperidin + H2O -> ? [Borzova 2022]; naringin + H2O -> ? [Borzova 2022]; narirutin + H2O -> ? [Borzova 2022]; neohesperidin + H2O -> ? [Borzova 2022]; rutin + H2O -> ? [Borzova 2022]

Protein in Fusarium verticillioides MTCC-2088: studied in [Kumar 2019]
Substrates and products in Fusarium verticillioides MTCC-2088: 4-nitrophenyl alpha-L-rhamnopyranoside + H2O -> 4-nitrophenol + alpha-L-rhamnopyranose [Kumar 2019]; hesperidin + H2O -> hesperetin 7-O-beta-D-glucoside + alpha-L-rhamnose [Kumar 2019]; naringin + H2O -> beta-D-glucopyranosyl-2,3-dihydro-4',5,7-trihydroxyflavone + alpha-L-rhamnose [Kumar 2019]; rutin + H2O -> isoquercitrin + alpha-L-rhamnose [Kumar 2019]

Protein in Parabacteroides distasonis: studied in [Bokkenheuser 1987]
Natural substrates and products in Parabacteroides distasonis: alpha-L-rhamnoside + H2O -> alpha-L-rhamnose + ? (alpha-L-rhamnose in glycolipids or glycosides) [Bokkenheuser 1987]
Substrates and products in Parabacteroides distasonis: quercitrin + H2O -> quercetin + L-rhamnose [Bokkenheuser 1987]; rutin + H2O -> 3-glycosylquercetin + alpha-L-rhamnose [Bokkenheuser 1987]

Protein in Fusarium sambucinum / Mucor racemosus: studied in [Scaroni 2002]
Substrates and products in Fusarium sambucinum / Mucor racemosus: p-nitrophenyl-alpha-L-rhamnopyranoside + H2O -> p-nitrophenol + alpha-L-rhamnopyranose [Scaroni 2002]
pH optimum in Fusarium sambucinum / Mucor racemosus: 5.5-6.5 [Scaroni 2002]
Temperature optimum in Fusarium sambucinum / Mucor racemosus: 55-60 °C [Scaroni 2002]

Protein in Fusarium solani: studied in [Scaroni 2002]
Substrates and products in Fusarium solani: p-nitrophenyl-alpha-L-rhamnopyranoside + H2O -> p-nitrophenol + alpha-L-rhamnopyranose [Scaroni 2002]
pH optimum in Fusarium solani: 6.5 [Scaroni 2002]
Temperature range in Fusarium solani: 50-60 °C [Scaroni 2002]

Protein in Penicillium aurantiogriseum: studied in [Scaroni 2002]
Substrates and products in Penicillium aurantiogriseum: p-nitrophenyl-alpha-L-rhamnopyranoside + H2O -> p-nitrophenol + alpha-L-rhamnopyranose [Scaroni 2002]
pH range in Penicillium aurantiogriseum: 3.5-4.5 [Scaroni 2002]
Temperature optimum in Penicillium aurantiogriseum: 60 °C [Scaroni 2002]

Protein in Trichoderma longibrachiatum: studied in [Scaroni 2002]
Substrates and products in Trichoderma longibrachiatum: p-nitrophenyl-alpha-L-rhamnopyranoside + H2O -> p-nitrophenol + alpha-L-rhamnopyranose [Scaroni 2002]
pH optimum in Trichoderma longibrachiatum: 4.5-5.5 [Scaroni 2002]
Temperature optimum in Trichoderma longibrachiatum: 60-65 °C [Scaroni 2002]

Protein in Fusobacterium sp. K-60: isolated from human intestine [Park 2005]
Natural substrates and products in Fusobacterium sp. K-60: quercitrin + H2O -> quercetin + L-rhamnose [Park 2005]
Substrates and products in Fusobacterium sp. K-60: 4-nitrophenyl alpha-L-rhamnopyranoside + H2O -> 4-nitrophenol + alpha-L-rhamnose [Park 2005]

Protein in Klebsiella oxytoca: A0A0J9X262 [ONeill 2015]
Crystal structure in Klebsiella oxytoca: hanging drop vapor diffusion method, crystal structure is determined at 2.7 A resolution with rhamnose bound in the active site of the catalytic domain. The homodimeric structure is significantly smaller than those of the other previously determined GH78 structures. Nevertheless, the enzyme displays alpha-rhamnosidase activity when assayed in vitro, suggesting that the additional structural domains found in the related enzymes are dispensible for function [ONeill 2015]
Names used in Klebsiella oxytoca: KoRha [ONeill 2015]

Protein in Aspergillus terreus CECT 2663: CECT 2663 [Soria 2002]
Substrates and products in Aspergillus terreus CECT 2663: p-nitrophenyl-alpha-L-rhamnopyranoside + H2O -> p-nitrophenol + alpha-L-rhamnopyranose [Soria 2002]

Protein in Aspergillus flavus S1 / Aspergillus luchuensis IFO 4308 / Fusarium sambucinum 310 / Fusarium solani 706 / Mucor racemosus 709 / Penicillium aurantiogriseum 695 / Trichoderma longibrachiatum 708: studied in [Scaroni 2002]
Substrates and products in Aspergillus flavus S1 / Aspergillus luchuensis IFO 4308 / Fusarium sambucinum 310 / Fusarium solani 706 / Mucor racemosus 709 / Penicillium aurantiogriseum 695 / Trichoderma longibrachiatum 708: p-nitrophenyl-alpha-L-rhamnopyranoside + H2O -> p-nitrophenol + alpha-L-rhamnopyranose [Scaroni 2002]

Protein in Aspergillus aculeatus NW240: enazmes RhaA and RhaB [Gonzalez-Barrio 2004]
Substrates and products in Aspergillus aculeatus NW240: RhaA and RhaB selectively remove terminal alpha-L-rhamnosyl groups in situ in orange juice, blackcurrant juice, and green tea infusion resulting in a decrease of flavonoid rutinosides, i.e. anthocyanins, flavanones, and flavonols, respectively, and concomitant increase in their flavonoid glucoside counterparts, product identification and quantification by HPLC-MS, overview [Gonzalez-Barrio 2004]

Protein in Dictyoglomus thermophilum ATCC 35947: DICTH_0289 (B5YC64) [Guillotin 2019]
Substrates and products in Dictyoglomus thermophilum ATCC 35947: 4-nitrophenyl alpha-L-rhamnopyranoside + H2O -> 4-nitrophenol + alpha-L-rhamnopyranose [Guillotin 2019]

Protein in Aspergillus tubingensis JMU-TS529: A0A1B2K4A7 [Li 2019]
Substrates and products in Aspergillus tubingensis JMU-TS529: naringin + H2O -> beta-D-glucopyranosyl-2,3-dihydro-4',5,7-trihydroxyflavone + alpha-L-rhamnose (the enzyme shows a strong ability to hydrolyze naringin but scarcely acts on other substrates. It shows negligible activities on rutin, hesperidin, quercitrin, ginsenoside Rg2, myricitrin, saikosaponin C and 4-nitrophenyl-alpha-L-rhamnoside) [Li 2019]

Protein in Aspergillus terreus CCF 3059: alpha-Rha (I0AZ41) [Pachl 2018]

References:
[Kaji 1973] Kaji, A.; Ichimi, T. alpha-L-Rhamnosidase activity in culture filtrate of Corticium rolfsii. Enzymatic activity at low pH (1973), Agric. Biol. Chem., 37, 431-432.
[Bokkenheuser 1987] Bokkenheuser, V.D.; Shackleton, C.H.L.; Winter, J. Hydrolysis of dietary flavonoid glycosides by strains of intestinal Bacteroides from humans (1987), Biochem. J., 248, 953-956.
[Miake 2000] Miake, F.; Satho, T.; Takesue, H.; Yanagida, F.; Kashige, N.; Watanabe, K. Purification and characterization of intracellular alpha-L-rhamnosidase from Pseudomonas paucimobilis FP2001 (2000), Arch. Microbiol., 173, 65-70.
[Soria 2002] Soria, F.; Ellenrieder, G. Thermal inactivation and product inhibition of Aspergillus terreus CECT 2663 alpha-L-rhamnosidase and their role on hydrolysis of naringin solutions (2002), Biosci. Biotechnol. Biochem., 66, 1442-1449.
[Scaroni 2002] Scaroni, E.; Cuevas, C.; Carrillo, L.; Ellenrieder, G. Hydrolytic properties of crude alpha-L-rhamnosidases produced by several wild strains of mesophilic fungi (2002), Lett. Appl. Microbiol., 34, 461-465.
[Gonzalez-Barrio 2004] Gonzalez-Barrio, R.; Trindade, L.M.; Manzanares, P.; de Graaff, L.H.; Tomas-Barberan, F.A.; Espin, J.C. Production of bioavailable flavonoid glucosides in fruit juices and green tea by use of fungal alpha-L-rhamnosidases (2004), J. Agric. Food Chem., 52, 6136-6142.
[Park 2005] Park, S.; Kim, J.; Kim, D. Purification and characterization of quercitrin-hydrolyzing alpha-L-rhamnosidase from Fusobacterium K-60, a human intestinal bacterium (2005), J. Microbiol. Biotechnol., 15, 519-524.
[Orrillo 2007] Orrillo, A.G.; Ledesma, P.; Delgado, O.D.; Spagna, G.; Breccia, J.D. Cold-active alpha -L-rhamnosidase from psychrotolerant bacteria isolated from a sub-Antarctic ecosystem (2007), Enzyme Microb. Technol., 40, 236-241.
[Avila 2009] Avila, M.; Jaquet, M.; Moine, D.; Requena, T.; Pelaez, C.; Arigoni, F.; Jankovic, I. Physiological and biochemical characterization of the two alpha-L-rhamnosidases of Lactobacillus plantarum NCC245 (2009), Microbiology, 155, 2739-2749.
[Li 2018a] Li, B.; Ji, Y.; Li, Y.; Ding, G. Characterization of a glycoside hydrolase family 78 alpha-L-rhamnosidase from Bacteroides the taiotaomicron VPI-5482 and identification of functional residues (2018), 3 Biotech, 8, 120 .
[Guillotin 2019] Guillotin, L.; Kim, H.; Traore, Y.; Moreau, P.; Lafite, P.; Coquoin, V.; Nuccio, S.; De Vaumas, R.; Daniellou, R. Biochemical characterization of the alpha-L-rhamnosidase DtRha from Dictyoglomus thermophilum application to the selective derhamnosylation of natural flavonoids (2019), ACS Omega, 4, 1916-1922 .
[Pachl 2018] Pachl, P.; Skerlova, J.; Simcikova, D.; Kotik, M.; Krenkova, A.; Mader, P.; Brynda, J.; Kapesova, J.; Kren, V.; Otwinowski, Z.; Rezacova, P. Crystal structure of native alpha-L-rhamnosidase from Aspergillus terreus (2018), Acta Crystallogr. Sect. D, 74, 1078-1084 .
[Wu 2018] Wu, T.; Pei, J.; Ge, L.; Wang, Z.; Ding, G.; Xiao, W.; Zhao, L. Characterization of a alpha-L-rhamnosidase from Bacteroides thetaiotaomicron with high catalytic efficiency of epimedin C (2018), Bioorg. Chem., 81, 461-467 .
[Kumar 2019] Kumar, D.; Yadav, S.; Yadava, S.; Yadav, K.D.S. An alkali tolerant alpha-L-rhamnosidase from Fusarium moniliforme MTCC-2088 used in de-rhamnosylation of natural glycosides (2019), Bioorg. Chem., 84, 24-31 .
[Zhang 2018] Zhang, T.; Yuan, W.; Li, M.; Miao, M.; Mu, W. Purification and characterization of an intracellular alpha-L-rhamnosidase from a newly isolated strain, Alternaria alternata SK37.001 (2018), Food Chem., 269, 63-69 .
[Ge 2017b] Ge, L.; Xie, J.; Wu, T.; Zhang, S.; Zhao, L.; Ding, G.; Wang, Z.; Xiao, W. Purification and characterisation of a novel alpha-L-rhamnosidase exhibiting transglycosylating activity from Aspergillus oryzae (2017), Int. J. Food Sci. Technol., 52, 2596-2603 .
[Li 2019] Li, L.; Gong, J.; Wang, S.; Li, G.; Gao, T.; Jiang, Z.; Cheng, Y.S.; Ni, H.; Li, Q. Heterologous expression and characterization of a new clade of Aspergillus alpha-L-rhamnosidase suitable for citrus juice processing (2019), J. Agric. Food Chem., 67, 2926-2935 .
[ONeill 2015] ONeill, E.C.; Stevenson, C.E.; Paterson, M.J.; Rejzek, M.; Chauvin, A.L.; Lawson, D.M.; Field, R.A. Crystal structure of a novel two domain GH78 family alpha-rhamnosidase from Klebsiella oxytoca with rhamnose bound (2015), Proteins, 83, 1742-1749 .
[Borzova 2022] Borzova, N.; Gudzenko, O.; Varbanets, L. alpha-L-Rhamnosidase from Penicillium tardum and its application for biotransformation of Citrus rhamnosides (2022), Appl. Biochem. Biotechnol., 194, 4915-4929.